3 reactions in ModelSEED biochemistry, ordered through shared intermediates.

1. rxn14359 | L-methionine methanethiol-lyase | L-Methionine <=> MTTL + 2-Aminobut-2-enoate | EC 4.4.1.11; dG'0 5.0 +/- 0.7 kcal/mol (eQuilibrator)
2. rxn47659 | unnamed reaction | 2-Aminobut-2-enoate => 2-iminobutanoate
3. rxn43798 | unnamed reaction | NH3 + 2-Oxobutyrate => H2O + 2-iminobutanoate | EC 3.5.99.10

These steps belong to the MetaCyc pathway L-methionine degradation II.
Classes: L-methionine Degradation; Proteinogenic Amino Acid Degradation; Amino Acid Degradation; Degradation/Utilization/Assimilation